CSNK1D: innate immunity interactions
Curated in InnateDB. Organism: Homo sapiens.

APP physically associates with CSNK1D (physical association). protein array, PMID 21832049